The organization of cholesterol in the membranes of the sperm head, and its role in signaling
The role of cholesterol efflux in regulating the fertilization potential of mammalian spermatozoa. Alexander J. Travis, et al. J Clin Invest. 2002 Sep 15;110(6):731-736. PMC151136, Figure 1

Model for the organization of cholesterol in the membranes of the sperm head, and its role in signaling. Schematic diagrams of a murine sperm incubated under noncapacitating conditions (a) and capacitating conditions (b). In this model, membrane rafts (regions enriched in sterols) are organized in the plasma membrane of the anterior head. Membrane fusion proteins are inactive due to being tethered by caveolin. The distribution of phospholipids in the membrane leaflets is asymmetrical, as the scramblases are inactive. When exposed to capacitating conditions (bicarbonate, calcium, albumin, and HDLs), cholesterol is removed via a specific pathway (HDL–SR-BI) and a nonspecific pathway (albumin). Increases in sAC activity elevate cAMP levels and PKA activity and stimulate downstream kinases. This signaling results in increased phospholipid scrambling, causing a disordered distribution of amino- and neutral phospholipids. Together with the increase in membrane fluidity caused by the sterol efflux, this change results in lateral movement of some sterols and caveolin from the anterior to the posterior head. The loss of sterols from the membrane causes a disruption of the interaction between caveolin and the membrane fusion proteins, resulting in their activation. The plasma membrane (PM) and outer acrosomal membrane (OAM) are shown immediately adjacent to the subacrosomal ring (SAR). For simplicity, both an anion and a cation are drawn as passing through a single ion channel in b. Cholesterol can exist in a free state in the membrane or be associated with cholesterol acceptors such as HDLs or albumin (A). sAC, a novel HCO3–-activated adenylyl cyclase that associates at least in part with membranes, is shown here in the sperm cytoplasm. Membrane fusion proteins (MF) can associate with either the PM or the OAM.
